SynGO synapse annotation of CHRNA7
Organism: Macaca mulatta
Type: Gene Ontology causal activity model
Rationale: Literal: "Similar triads involved receptor-reactive spines receiving both a glutamatergic synapse and axon appositions from cholinergic terminals, which could also contain α7-nACh autoreceptors (Fig. 2E)." Note: - because ACh autoreceptors the synapse type info is set to cholinergic - antibodies and labeled akphaBtx were used for detection.. Experimental description: "This study used a total of 16 rhesus macaques (Macaca mulatta):"
Gene products: CHRNA7

Annotated activities:
1. activity of CHRNA7 [electron microscopy, immunodetection assay, pharmacological assay: PMID 23818597]
   occurs in: presynaptic membrane (part of cholinergic synapse (part of neocortex)) [PMID 23818597]